Pathway figure: Metabolic Regulation of Immune Responses
Paper: Metabolic Regulation of Immune Responses. Kirthana Ganeshan, et al. Annu Rev Immunol. ;32:609-634. PMC5800786, F4
Automatic matches of the figure's words to Homo sapiens gene names (unchecked): IL7R, CD28, TRAF6, MROS, MTOR

Caption: Signaling via the IL-7 receptor (IL-7R) maintains Glut1 expression, glucose uptake, and mitochondrial OXPHOS in naïve CD4+ T cells. Upon activation, signaling via CD28 activates the PI3K/Akt/mTOR pathway to induce glycolysis in activated T cells, whereas TCR-driven ERK/MAPK signaling initiates glutaminolysis to support T cell proliferation. In addition, glycolysis promotes the translation of cytokines in activated T cells. In metabolically restrictive environments, OXPHOS can promote the proliferation of activated T cells, whereas mROS can enhance antigen-specific T cell activation. In contrast to the activation of T cells, memory formation of CD8+ T cells is dependent on TRAF6 and IL-15 driven FAO and mitochondrial biogenesis; the former is, in part, supported by activation of the cellular energy sensor AMPK.
